Organism: Rickettsia felis (strain ATCC VR-1525 / URRWXCal2) (Rickettsia azadi)

Member: Bifunctional protein FolD, gene folD (RF_0699), UniProt Q4ULM3, EC 1.5.1.5, 3.5.4.9
  (6R)-5,10-methylene-5,6,7,8-tetrahydrofolate + NADP(+) = (6R)-5,10-methenyltetrahydrofolate + NADPH [RHEA:22812]
  (6R)-5,10-methenyltetrahydrofolate + H2O = (6R)-10-formyltetrahydrofolate + H(+) [RHEA:23700]
  Function: Catalyzes the oxidation of 5,10-methylenetetrahydrofolate to 5,10-methenyltetrahydrofolate and then the hydrolysis of 5,10-methenyltetrahydrofolate to 10-formyltetrahydrofolate.
  Evidence for the pathway: by sequence model
Member: Serine hydroxymethyltransferase, gene glyA (RF_1188), UniProt Q4UK96, EC 2.1.2.1
  (6R)-5,10-methylene-5,6,7,8-tetrahydrofolate + glycine + H2O = (6S)-5,6,7,8-tetrahydrofolate + L-serine [RHEA:15481]
  Cofactors: pyridoxal 5'-phosphate
  Location: Cytoplasm
  Evidence for the pathway: by sequence model

Pathway: tetrahydrofolate interconversion (one-carbon metabolism) in Rickettsia felis (strain ATCC VR-1525 / URRWXCal2) (Rickettsia azadi).
